Reaction: cytarabine + H(+) + H2O = Spongouridin + NH4(+)
Mass and charge balanced.
Compounds:
- cytarabine (MNXM1363926; chebi:28680), C9H13N3O5, charge 0, SMILES NC1=NC(=O)N([C@@H]2O[C@H](CO)[C@@H](O)[C@@H]2O)C=C1
- H(+) (MNXM1; mnx:PROTON), H, charge 1, SMILES [H+]
- H2O (WATER; mnx:WATER), H2O, charge 0, SMILES [H]O[H]
- Spongouridin (MNXM167077; chebi:143353), C9H12N2O6, charge 0, SMILES O=C1C=CN(C2OC(CO)C(O)C2O)C(=O)N1
- NH4(+) (MNXM729302; chebi:28938), H4N, charge 1, SMILES [H][N+]([H])([H])[H]

The same reaction in each source database:
- SABIO-RK: H2O + Cytarabine = NH3 + Arabinofuranosyluracil

Names: cytidine deaminase
EC numbers: 3.5.4.5 (cytidine deaminase)
Source identifiers: SABIO-RK 11948
MetaNetX MNXR130941
